CTH: innate immunity interactions
Curated in InnateDB. Organism: Homo sapiens.

ZNF434 interacts with CTH (physical association). anti tag coimmunoprecipitation, epithelial cell, embryonic kidney cell line, PMID 26186194